Methanofuran biosynthesis in Methanococcus maripaludis (strain DSM 14266 / JCM 13030 / NBRC 101832 / S2 / LL)

Class: Cofactor biosynthesis

Member: Probable L-tyrosine/L-aspartate decarboxylase, gene mfnA (MMP0131), UniProt Q6M0Y7, EC 4.1.1.11, 4.1.1.25
  L-tyrosine + H(+) = tyramine + CO2 [RHEA:14345]
  L-aspartate + H(+) = beta-alanine + CO2 [RHEA:19497]
  Cofactors: pyridoxal 5'-phosphate
  Evidence for the pathway: by sequence model
Member: (5-formylfuran-3-yl)methyl phosphate synthase, gene mfnB (MMP0708), UniProt Q6LZC1, EC 4.2.3.153
  2 D-glyceraldehyde 3-phosphate = 4-(hydroxymethyl)-2-furancarboxaldehyde phosphate + phosphate + 2 H2O [RHEA:43536]
  Evidence for the pathway: by sequence model
